Sepantronium Bromide (YM-155) on the Whole Transcriptome of MDA-MB-231 Cells: Highlight on Impaired ATR/ATM Fanconi Anemia DNA Damage Response
Effects of Sepantronium Bromide (YM-155) on the Whole Transcriptome of MDA-MB-231 Cells: Highlight on Impaired ATR/ATM Fanconi Anemia DNA Damage Response. ELIZABETH A MAZZIO, et al. Cancer Genomics Proteomics. 2018 Jul-Aug;15(4):249-2264. PMC6070710, Figure 11

. APOPTOSIS: YM-155 affected pathway elements at 20 h (14.6 ng/mL). Down-regulated transcripts are denoted by solid red, up-regulated transcripts by solid green, and ///// no statistical differences.

Possible Homo sapiens genes, matched automatically to the figure's text: FAS, FASLG, TNF, CFLAR, GZMB, TNFRSF25, TNFRSF10B, FADD, CRADD, TRAF1, BIRC2, TRAF2, TRAF3, BNIPL, APAF1, BAD, HRK, CHUK, BCL2L1, CASP2, BCL2, MAPK10, DIABLO, CYCS, NFKBIB, NFKBIE, NFKB1, RELA, PMAIP1, MYC, JUN, BID, MAP3K1, NFKBIA, MDM2, BOK
